One subsystem of OptFlux repository model iCyp752, a genome-scale metabolic model of an organism that the file does not name: 4 reactions and 4 genes.
The model file names no subsystems; reactions are grouped by the subsystem or pathway that their identifiers have in BiGG, VMH, KEGG or MetaCyc, so a group may be only a fragment of its pathway.

reaction | equation | compartment | EC | gene rule | PMID
myo-Inositol 4-phosphate phosphahydrolase | H2O + Inositol 4-phosphate -> H+ + Phosphate + L-Inositol | cytosol | 3.1.3.25 | PCC8801_0538 or PCC8801_0580 | -
myo-Inositol 1-phosphate phosphahydrolase | H2O + Inositol 1-phosphate <-> H+ + Phosphate + L-Inositol | cytosol | 3.1.3.25 | PCC8801_0538 or PCC8801_0580 | -
myo-Inositol-hexakisphosphate 3-phosphohydrolase | H2O + Phytate -> H+ + Phosphate + Inositol 1,2,4,5,6-pentakisphosphate | cytosol | 3.1.3.8 | PCC8801_1074 | -
2,4,6/3,5-Pentahydroxycyclohexanone hydro-lyase | 2-Inosose -> H2O + DKDI | cytosol | 4.2.1.44 | PCC8801_3138 | -

Genes: PCC8801_0538, PCC8801_0580, PCC8801_1074, PCC8801_3138

Subsystem: Inositol phosphate metabolism